Motility and Chemotaxis (pathway)

ModelSEED model template for archaea, version 6. Each reaction is followed by the functional roles that bring it into a model.

H2O [cytosol] + ATP [cytosol] + Galactose [extracellular] => ADP [cytosol] + Phosphate [cytosol] + H+ [cytosol] + Galactose [cytosol] (rxn05162; conditional)
  requires: Galactose/methyl galactoside ABC transport system, permease protein MglC (TC 3.A.1.2.3) AND Galactose/methyl galactoside ABC transport system, ATP-binding protein MglA (EC 3.6.3.17) AND Galactose/methyl galactoside ABC transport system, D-galactose-binding periplasmic protein MglB (TC 3.A.1.2.3) AND Galactose/methyl galactoside ABC transporter, permease protein MglC (EC 3.6.3.17) AND Galactose/methyl galactoside ABC transporter, ATP-binding protein MglA (EC 3.6.3.17) AND Galactose/methyl galactoside ABC transporter, substrate-binding protein MglB (EC 3.6.3.17)